RHEA:24384: NAD(+) synthase (glutamine-hydrolyzing)

Enzyme classification: EC 6.3.5.1, NAD(+) synthase (glutamine-hydrolyzing)
Equation: deamido-NAD(+) + L-glutamine + ATP + H2O = L-glutamate + AMP + diphosphate + NAD(+) + H(+)
Left side:
- deamido-NAD(+) [deamido-NAD(2−)]: CHEBI:58437; formula C21H24N6O15P2, charge -2; SMILES Nc1ncnc2c1ncn2[C@@H]1O[C@H](COP(=O)([O-])OP(=O)([O-])OC[C@H]2O[C@@H]([n+]3cccc(C(=O)[O-])c3)[C@H](O)[C@@H]2O)[C@@H](O)[C@H]1O
- L-glutamine [L-glutamine zwitterion]: CHEBI:58359; formula C5H10N2O3, charge 0; SMILES NC(=O)CC[C@H]([NH3+])C(=O)[O-]
- ATP [ATP(4−)]: CHEBI:30616; formula C10H12N5O13P3, charge -4; SMILES Nc1ncnc2c1ncn2[C@@H]1O[C@H](COP(=O)([O-])OP(=O)([O-])OP(=O)([O-])[O-])[C@@H](O)[C@H]1O
- H2O [water]: CHEBI:15377; formula H2O, charge 0; SMILES O
Right side:
- L-glutamate [L-glutamate(1−)]: CHEBI:29985; formula C5H8NO4, charge -1; SMILES [NH3+][C@@H](CCC(=O)[O-])C(=O)[O-]
- AMP [adenosine 5'-monophosphate(2−)]: CHEBI:456215; formula C10H12N5O7P, charge -2; SMILES Nc1ncnc2c1ncn2[C@@H]1O[C@H](COP(=O)([O-])[O-])[C@@H](O)[C@H]1O
- diphosphate [diphosphate(3−)]: CHEBI:33019; formula HO7P2, charge -3; SMILES O=P([O-])([O-])OP(=O)([O-])O
- NAD(+) [NAD(1−)]: CHEBI:57540; formula C21H26N7O14P2, charge -1; SMILES NC(=O)c1ccc[n+]([C@@H]2O[C@H](COP(=O)([O-])OP(=O)([O-])OC[C@H]3O[C@@H](n4cnc5c(N)ncnc54)[C@H](O)[C@@H]3O)[C@@H](O)[C@H]2O)c1
- H(+) [hydron]: CHEBI:15378; formula H, charge 1; SMILES [H+]
Reaction SMILES (left to right): NC1=NC=NC2=C1N=CN2[C@@H]1O[C@H](COP(=O)([O-])OP(=O)([O-])OC[C@H]2O[C@@H]([N+]3=CC(C(=O)[O-])=CC=C3)[C@H](O)[C@@H]2O)[C@@H](O)[C@H]1O.NC(=O)CC[C@H]([NH3+])C(=O)[O-].NC1=NC=NC2=C1N=CN2[C@@H]1O[C@H](COP(=O)([O-])OP(=O)([O-])OP(=O)([O-])[O-])[C@@H](O)[C@H]1O.[H]O[H]>>[NH3+][C@@H](CCC(=O)[O-])C(=O)[O-].NC1=NC=NC2=C1N=CN2[C@@H]1O[C@H](COP(=O)([O-])[O-])[C@@H](O)[C@H]1O.O=P([O-])([O-])OP(=O)([O-])O.NC(=O)C1=CC=C[N+]([C@@H]2O[C@H](COP(=O)([O-])OP(=O)([O-])OC[C@H]3O[C@@H](N4C=NC5=C4N=CN=C5N)[C@H](O)[C@@H]3O)[C@@H](O)[C@H]2O)=C1.[H+]
Status: approved, chemically balanced.
Gene Ontology function: GO:0003952 NAD+ synthase (glutamine-hydrolyzing) activity
Cross-references: EcoCyc NAD-SYNTH-GLN-RXN; MetaCyc NAD-SYNTH-GLN-RXN; Reactome R-HSA-197271.5; KEGG R00257

Enzymes curated in Swiss-Prot (26 proteins, 26 organisms):
- Acinetobacter baylyi (strain ATCC 33305 / BD413 / ADP1): nadE, Glutamine-dependent NAD(+) synthetase (Q6F8K4; physiological direction left-to-right; experimental; PMID:20926389)
- Homo sapiens (Human): NADSYN1, Glutamine-dependent NAD(+) synthetase (Q6IA69; physiological direction left-to-right; experimental; PMID:12547821, PMID:31883644)
- Mycobacterium tuberculosis (strain ATCC 25618 / H37Rv): nadE, Glutamine-dependent NAD(+) synthetase (P9WJJ3; experimental; PMID:15748981, PMID:19270703, PMID:9620974)
- Aquifex aeolicus (strain VF5): nadE, Glutamine-dependent NAD(+) synthetase (O67091; by sequence model)
- Arabidopsis thaliana (Mouse-ear cress): At1g55090, Glutamine-dependent NAD(+) synthetase (Q9C723)
- Bos taurus (Bovine): NADSYN1, Glutamine-dependent NAD(+) synthetase (Q3ZBF0; by similarity)
- Dictyostelium discoideum (Social amoeba): nadsyn1, Glutamine-dependent NAD(+) synthetase (Q54ML1)
- Drosophila melanogaster (Fruit fly): Nadsyn, Glutamine-dependent NAD(+) synthetase (Q9VYA0; by similarity)
- Gallus gallus (Chicken): NADSYN1, Glutamine-dependent NAD(+) synthetase (Q5ZMA6; physiological direction left-to-right; by similarity)
- Macaca fascicularis (Crab-eating macaque) (Cynomolgus monkey): NADSYN1, Glutamine-dependent NAD(+) synthetase (Q4R5Y2; physiological direction left-to-right; by similarity)
- Mus musculus (Mouse): Nadsyn1, Glutamine-dependent NAD(+) synthetase (Q711T7; physiological direction left-to-right; by similarity)
- Mycobacterium bovis (strain ATCC BAA-935 / AF2122/97): nadE, Glutamine-dependent NAD(+) synthetase (P0A5L7; by sequence model)
- Mycobacterium leprae (strain TN): nadE, Glutamine-dependent NAD(+) synthetase (Q9CBZ6; by sequence model)
- Mycobacterium tuberculosis (strain CDC 1551 / Oshkosh): nadE, Glutamine-dependent NAD(+) synthetase (P9WJJ2; by sequence model)
- Oryza sativa subsp. indica (Rice): OsI_25032, Glutamine-dependent NAD(+) synthetase (A2YII8)
- Oryza sativa subsp. japonica (Rice): Os07g0167100, Glutamine-dependent NAD(+) synthetase (Q0D8D4)
- Rattus norvegicus (Rat): Nadsyn1, Glutamine-dependent NAD(+) synthetase (Q812E8; physiological direction left-to-right; by similarity)
- Rhodobacter capsulatus (Rhodopseudomonas capsulata): nadE, Glutamine-dependent NAD(+) synthetase (Q03638; by sequence model)
- Saccharomyces cerevisiae (strain ATCC 204508 / S288c) (Baker's yeast): QNS1, Glutamine-dependent NAD(+) synthetase (P38795)
- Schizosaccharomyces pombe (strain 972 / ATCC 24843) (Fission yeast): SPCC553.02, Putative glutamine-dependent NAD(+) synthetase (O74940)
- Synechocystis sp. (strain ATCC 27184 / PCC 6803 / Kazusa): nadE, Glutamine-dependent NAD(+) synthetase (P74292; by sequence model)
- Thermotoga maritima (strain ATCC 43589 / DSM 3109 / JCM 10099 / NBRC 100826 / MSB8): nadE2, Glutamine-dependent NAD(+) synthetase (Q9X0Y0; by sequence model)
- Treponema pallidum (strain DSM 117211 / Nichols): nadE, Putative glutamine-dependent NAD(+) synthetase (O83759; by similarity)
- Xanthomonas campestris pv. campestris (strain 8004): nadE, Glutamine-dependent NAD(+) synthetase (A0A0H2X6L3; by sequence model)
- Xylella fastidiosa (strain 9a5c): nadE, Glutamine-dependent NAD(+) synthetase (Q9PC24; by sequence model)
- Xylella fastidiosa (strain Temecula1 / ATCC 700964): nadE, Glutamine-dependent NAD(+) synthetase (Q87D47; by sequence model)

Literature: PMID:12547821, PMID:19270703, PMID:22280445
